Relations of Homo sapiens DEFB106B in Comparative Toxicogenomics Database, through Pathway Commons

DEFB106B is affected by aflatoxin B1 [PMID 27153756]; benzo[a]pyrene [PMID 27901495]; folic acid [PMID 21867686].